Transcription factor EB-centered control of the autophagy-lysosome pathway (TFEB-ALP axis) during SARS-CoV-2 replication and viral hijacking
Dysregulated TFEB–autophagy-lysosome pathway links acute COVID-19 immunopathology to Long COVID sequelae. Magdalena Gabig-Cimińska, et al. Front Immunol. 2025 Nov 28;16(NA). PMC12698589, F1

Transcription factor EB-centered control of the autophagy-lysosome pathway (TFEB-ALP axis) during SARS-CoV-2 replication and viral hijacking. Efficient infection proceeds via endocytic entry and low-pH–dependent uncoating in Ls, after which viral RNA replicates and progeny virions can exit by lysosome-dependent exocytosis. At the core of this interface is TFEB, the master transcriptional regulator that determines whether Ls function as degradative organelles or are diverted toward secretion. Because Ls represent the terminal compartment of autophagy, TFEB control extends beyond degradative fate to the entire autophagy-lysosome pathway (ALP). This regulatory hub, referred to as the TFEB-ALP axis, integrates nutrient and stress signals to coordinate autophagic flux and lysosomal biogenesis, thereby shaping both cellular clearance and immune responses. Nutrient sufficiency recruits mTORC1 to the lysosomal surface to phosphorylate TFEB and retain it in the cytoplasm, limiting CLEAR-program transcription. Conversely, under nutrient deprivation or stress, opening of the lysosomal Ca²+ mucolipin 1 (MCOLN1) channel triggers calcineurin (CaN) activation, dephosphorylating TFEB and driving its nuclear translocation. Nuclear TFEB restores lysosomal competence – boosting L biogenesis, re-acidification, hydrolase maturation, and terminal autophagic flux (APG-L fusion) – thereby favoring degradation of viral components. SARS-CoV-2 proteins (e.g., ORF3a/ORF7a/NSP6) antagonize this TFEB-directed axis by stalling fusion and dampening cathepsin activity, tilting trafficking toward exocytosis. The schematic highlights this tug-of-war centered on TFEB, whose activation must reestablish degradative dominance without inadvertently enhancing lysosomal egress. Figure created partially using SERVIER MEDICAL ART (https://smart.servier.com/), licensed under a Creative Commons Attribution 3.0 Unported License, and BioRender (https://app.biorender.com ). ALP, autophagy-lysosome pathway; APG, autophagosome; APG-L, autophagosome-lysosome; Ca2+, calcium ion; CaN, calcineurin; CLEAR, Coordinated Lysosomal Expression and Regulation; L, lysosome; MCOLN1, mucolipin-1 channel; mTORC1, mechanistic target of rapamycin complex 1; NSP6, non-structural protein 6; N, nucleus; ORF3a, open reading frame 3a; ORF7a, open reading frame 7a; SARS-CoV-2, Severe Acute Respiratory Syndrome-CoronaVirus-2; TFEB, transcription factor EB
